Subunit: NEIL1
Organism: Homo sapiens

Complexes listed under this subunit:
1. NEIL1 x3 [PDB; PDB:6lwr, PDB:6lwl, PDB:5itu, PDB:6lwb, PDB:6lwd, PDB:6lwk, PDB:6lwg, PDB:5itr]